Pathway figure: Schematic representation for the possible interaction of viral oncogene proteins with various levels of Wnt/Beta-catenin cell signaling cascade
Paper: Interaction of viral oncogenic proteins with the Wnt signaling pathway. Sayyad Khanizadeh, et al. Iran J Basic Med Sci. 2018 Jul;21(7):651-659. PMC6098952, F1
Candidate Homo sapiens genes, from OCR of the figure and alias matching: CDH1, APC, CTNNB1, GSK3B, SRC, CCND1, MYC, LRP6, LRP5, SIAH1, SAMD9L

Caption: The schematic representation for the possible interaction of viral oncogene proteins with various levels of Wnt/β-catenin cell signaling cascade. (HBV): () hypermethylation of E-cadherin, () SFRP1 and SFRP5 promoters via HBx protein; () dislocating of β-catenin from the destruction complex by binding to APC; () HBx-mediated suppression of GSK3β by src kinases, () overexpression of URG7 and the final inactivation of GSK3β. (HCV): () HCV core protein mediated-hypermethylation of E-cadherin promoter down-regulates E-cadherin expression and thereby β-catenin accumulation; () silencing of SFRP1expression by hypermethylation of its promoter; () upregulation of miR-155 gene and targeting of APC. (HIV): () Tat protein activates PI3K/AKT signaling pathway and inactivates GSK3β; () Nef protein compete for the similar site occupied by LEF/TCF on β-catenin. (HTLV-1): () Tax protein interacts with DAPLE (disheveled-associating protein) to trigger the canonical Wnt pathway; () Tax raise PI3K/Akt activity, resulting in the phosphorylation and inactivation of GSK3β. (EBV): () LMP2A activates PI3K/Akt pathway, resulting in the phosphorylation and inactivation of GSK3β. () LMP1 inhibits Siah1 (an E3 ubiquitin ligase), which is involved in ubiquitination and proteasomal degradation of β-catenin; (HPV): () E6 oncoprotein inhibits Siah1, which is involved in ubiquitination and proteasomal degradation of β-catenin; () E6 binds to Dsh and disrupts the destruction complex (β-catenin stabilization). (HHV-8): () LANA protein promotes PI3K/Akt activity, resulting in the phosphorylation and inactivation of GSK3β
